biotin-[acetyl-CoA carboxylase] synthetase (Bifunctional protein BirA, birA, UniProt P06709)

Organism: Escherichia coli K-12
EC: 6.3.4.15

Reactions catalysed:
Adenosine triphosphate + Biotin + Biotin-Carboxyl Carrying Protein => Hydrogen Ion + Adenosine monophosphate + Pyrophosphate + Biotinylated [BCCP monomer]

Function:
Involved in biotin-[acetyl-CoA-carboxylase] ligase activity. BirA acts both as a biotin-operon repressor and as the enzyme that synthesizes the corepressor, acetyl-CoA:carbon-dioxide ligase. This protein also activates biotin to form biotinyl-5'- adenylate and transfers the biotin moiety to biotin-accepting proteins.